OptFlux repository model iRP911: Reactions with no subsystem (part 2 of 3)
Organism: an organism that the file does not name
901 reactions.

264. R-0743 (0743)
   H2O + ATP + Co2+ + hydrogenobyrinate-a,c-diamide => phosphate + ADP + cob(II)yrinate-a,c-diamide  (cytosol)

265. R-0943 (0943)
   cob(II)yrinate-a,c-diamide + FMNH2 => FMN + cob(I)yrinate-a,c-diamide  (cytosol)

266. R-0942 (0942)
   ATP + cob(I)yrinate-a,c-diamide => adenosyl-cobyrinate-a,c-diamide + H+ + triphosphate  (cytosol)

267. R-0990 (0990)
   H2O + triphosphate => phosphate + diphosphate  (cytosol)

268. R-0432 (0432)
   carbamoyl-phosphate + L-aspartate <=> phosphate + N-carbamoyl-L-aspartate  (cytosol)

269. R-0477 (0477)
   N-carbamoyl-L-aspartate <=> H2O + dihydroorotate  (cytosol)

270. R-0478 (0478)
   dihydroorotate + O2 <=> H2O2 + orotate  (cytosol)

271. R-0479 (0479)
   5-phosphoribosyl-1-pyrophosphate + orotate <=> diphosphate + orotidine-5'-phosphate  (cytosol)

272. R-0480 (0480)
   orotidine-5'-phosphate => CO2 + UMP  (cytosol)

273. R-0482 (0482)
   ATP + UMP <=> ADP + UDP  (cytosol)

274. R-0622 (0622)
   diphosphate + UMP <=> 5-phosphoribosyl-1-pyrophosphate + uracil  (cytosol)

275. R-0179 (0179)
   5-phosphoribosyl-1-pyrophosphate + anthranilate <=> diphosphate + N-(5-phospho-beta-D-ribosyl)-anthranilate  (cytosol)

276. R-0180 (0180)
   N-(5-phospho-beta-D-ribosyl)-anthranilate => 1-(2-carboxyphenylamino)-1-deoxy-D-ribulose-5-phosphate  (cytosol)

277. R-0191 (0191)
   1-(2-carboxyphenylamino)-1-deoxy-D-ribulose-5-phosphate => H2O + CO2 + indole-3-glycerol-phosphate  (cytosol)

278. R-0183 (0183)
   indole-3-glycerol-phosphate <=> D-glyceraldehyde-3-phosphate + Indole  (cytosol)

279. R-0078 (0078)
   2-deoxy-D-ribose-5-phosphate <=> acetaldehyde + D-glyceraldehyde-3-phosphate  (cytosol)

280. R-0253 (0253)
   L-allo-threonine <=> acetaldehyde + glycine  (cytosol)

281. R-0270 (0270)
   ethanolamine <=> acetaldehyde + NH3  (cytosol)

282. R-0780 (0780)
   acetaldehyde + H+ + NADH <=> ethanol + NAD+  (cytosol)

283. R-0815 (0815)
   H2O2 + ethanol => 2 H2O + acetaldehyde  (cytosol)

284. R-0978 (0978)
   H2O + acetaldehyde + NADP+ => acetate + H+ + NADPH  (cytosol)

285. R-0703 (0703)
   acetoacetate + acetyl-CoA <=> acetate + acetoacetyl-CoA  (cytosol)

286. R-0890 (0890)
   (S)-3-hydroxybutanoyl-CoA + NAD+ <=> acetoacetyl-CoA + H+ + NADH  (cytosol)

287. R-0236 (0236)
   glycine + succinyl-CoA => CoA + 5-aminolevulinate + CO2  (cytosol)

288. R-0237 (0237)
   2 5-aminolevulinate <=> 2 H2O + porphobilinogen  (cytosol)

289. R-0238 (0238)
   H2O + 4 porphobilinogen <=> hydroxymethylbilane + 4 NH3  (cytosol)

290. R-0239 (0239)
   hydroxymethylbilane <=> H2O + uroporphyrinogen-III  (cytosol)

291. R-0618 (0618)
   uroporphyrinogen-III => 4 CO2 + coproporphyrinogen-III  (cytosol)

292. R-0581 (0581)
   coproporphyrinogen-III + O2 => 2 H2O + 2 CO2 + protoporphyrinogen-IX  (cytosol)

293. R-0937 (0937)
   3 O2 + protoporphyrinogen-IX => 3 H2O2 + protoporphyrin-IX  (cytosol)

294. R-0616 (0616)
   Fe2+ + protoporphyrin-IX <=> 2 H+ + protoheme-IX  (cytosol)

295. R-0737 (0737)
   H2O2 + protoheme-IX <=> heme-d  (cytosol)

296. R-0756 (0756)
   H2O + all-trans-farnesyl-diphosphate + protoheme-IX <=> diphosphate + heme-o  (cytosol)

297. R-0722 (0722)
   H2O + ATP + Mg2+ + protoporphyrin-IX => phosphate + ADP + 2 H+ + Mg-protoporphyrin  (cytosol)

298. R-0857 (0857)
   (S)-adenosyl-L-methionine + Mg-protoporphyrin => (S)-adenosyl-L-homocysteine + Mg-protoporphyrin-monomethyl-ester  (cytosol)

299. R-0876 (0876)
   H+ + Mg-protoporphyrin-monomethyl-ester + NADPH + O2 => H2O + 131-hydroxy-magnesium-protoporphyrin-IX-13-monomethyl-ester + NADP+  (cytosol)

300. R-0856 (0856)
   131-hydroxy-magnesium-protoporphyrin-IX-13-monomethyl-ester + H+ + NADPH + O2 => 2 H2O + 131-oxo-magnesium-protoporphyrin-IX-13-monomethyl-ester + NADP+  (cytosol)

301. R-0855 (0855)
   131-oxo-magnesium-protoporphyrin-IX-13-monomethyl-ester + H+ + NADPH + O2 => 2 H2O + divinyl-protochlorophyllidea + NADP+  (cytosol)

302. R-0877 (0877)
   divinyl-protochlorophyllidea + H+ + NADPH => monovinyl-protochlorophyllidea + NADP+  (cytosol)

303. R-0858 (0858)
   H+ + monovinyl-protochlorophyllidea + NADPH => chlorophyllidea + NADP+  (cytosol)

304. R-0694 (0694)
   H2O + ATP + chlorophyllidea => phosphate + 3-vinyl-bacteriochlorophyllidea + ADP  (cytosol)

305. R-0859 (0859)
   H2O + 3-vinyl-bacteriochlorophyllidea => 2-desacetyl-2-hydroxyethyl-bacteriochlorophyllidea  (cytosol)

306. R-0693 (0693)
   2-desacetyl-2-hydroxyethyl-bacteriochlorophyllidea => bacteriochlorophyllidea + 2 H+  (cytosol)

307. R-0861 (0861)
   all-trans-geranyl-geranyl-diphosphate + bacteriochlorophyllidea => diphosphate + geranylgeranyl-bacteriochlorophylla  (cytosol)

308. R-0862 (0862)
   geranylgeranyl-bacteriochlorophylla + H+ + NADPH => dihydrogeranylgeranyl-bacteriochlorophylla + NADP+  (cytosol)

309. R-0863 (0863)
   dihydrogeranylgeranyl-bacteriochlorophylla + H+ + NADPH => NADP+ + tetrahydrogeranylgeranyl-bacteriochlorophylla  (cytosol)

310. R-0864 (0864)
   H+ + NADPH + tetrahydrogeranylgeranyl-bacteriochlorophylla => bacteriochlorophylla + NADP+  (cytosol)

311. R-0860 (0860)
   H2O + chlorophyllidea => 3-hydroxyethylchlorophyllidea  (cytosol)

312. R-0695 (0695)
   3-hydroxyethylchlorophyllidea + 2 H+ => 2-desacetyl-2-hydroxyethyl-bacteriochlorophyllidea  (cytosol)

313. R-0243 (0243)
   glycine + H-Gcv-protein-(lipoyl)lysine => CO2 + H-protein-S-(aminomethyldihydrolipoyl)lysine  (cytosol)

314. R-0254 (0254)
   L-threo-3-phenylserine <=> benzaldehyde + glycine  (cytosol)

315. R-0576 (0576)
   H2O + glycine + O2 => H2O2 + glyoxylate + NH3  (cytosol)

316. R-0081 (0081)
   4-hydroxy-2-oxoglutarate <=> glyoxylate + pyruvate  (cytosol)

317. R-0086 (0086)
   glyoxylate + H+ + NADH <=> glycolate + NAD+  (cytosol)

318. R-0758 (0758)
   H2O + chloroacetate <=> glycolate + HCl  (cytosol)

319. R-0231 (0231)
   CoA + glyoxylate + NADP+ <=> H+ + NADPH + oxalyl-CoA  (cytosol)

320. R-0228 (0228)
   oxalyl-CoA => CO2 + formyl-CoA  (cytosol)

321. R-0229 (0229)
   formyl-CoA + oxalate <=> formate + oxalyl-CoA  (cytosol)

322. R-0496 (0496)
   H2O + GTP <=> 7,8-dihydroneopterin-triphosphate + formate  (cytosol)

323. R-0497 (0497)
   H2O + 7,8-dihydroneopterin-triphosphate => dihydroneopterin-phosphate + diphosphate  (cytosol)

324. R-0499 (0499)
   H2O + dihydroneopterin-phosphate <=> phosphate + 7,8-dihydro-D-neopterin  (cytosol)

325. R-0498 (0498)
   7,8-dihydro-D-neopterin <=> 6-hydroxymethyl-7,8-dihydropterin + glycolaldehyde  (cytosol)

326. R-0500 (0500)
   6-hydroxymethyl-7,8-dihydropterin + ATP <=> 6-hydroxymethyl-dihydropterin-diphosphate + AMP  (cytosol)

327. R-0110 (0110)
   H2O + glycolaldehyde + NAD+ => glycolate + H+ + NADH  (cytosol)

328. R-0604 (0604)
   7,8-dihydroneopterin-triphosphate => 6-pyruvoyl-tetrahydropterin + triphosphate  (cytosol)

329. R-0094 (0094)
   phosphate + ATP + pyruvate => AMP + diphosphate + phosphoenolpyruvate  (cytosol)

330. R-0019 (0019)
   2-phospho-D-glycerate <=> H2O + phosphoenolpyruvate  (cytosol)

331. R-0020 (0020)
   H2O + CO2 + phosphoenolpyruvate => phosphate + oxaloacetate  (cytosol)

332. R-0056 (0056)
   oxaloacetate => CO2 + pyruvate  (cytosol)

333. R-0099 (0099)
   ATP + pyruvate <=> ADP + phosphoenolpyruvate  (cytosol)

334. R-0178 (0178)
   phosphoenolpyruvate + shikimate-3-phosphate <=> phosphate + 5-enolpyruvylshikimate-3-phosphate  (cytosol)

335. R-0189 (0189)
   5-enolpyruvylshikimate-3-phosphate => phosphate + chorismate  (cytosol)

336. R-0185 (0185)
   chorismate <=> prephenate  (cytosol)

337. R-0169 (0169)
   prephenate <=> H2O + CO2 + phenylpyruvate  (cytosol)

338. R-0523 (0523)
   NAD+ + prephenate => 4-hydroxyphenylpyruvate + CO2 + H+ + NADH  (cytosol)

339. R-0790 (0790)
   chorismate => 4-hydroxybenzoate + pyruvate  (cytosol)

340. R-0789 (0789)
   4-hydroxybenzoate + all-trans-octaprenyl-diphosphate => 3-octaprenyl-4-hydroxybenzoate + diphosphate  (cytosol)

341. R-0791 (0791)
   3-octaprenyl-4-hydroxybenzoate => 2-octaprenylphenol + CO2  (cytosol)

342. R-0607 (0607)
   2-octaprenylphenol + 2 H+ + O2 => H2O + 2-octaprenyl-6-hydroxyphenol  (cytosol)

343. R-0591 (0591)
   (S)-adenosyl-L-methionine + 2-octaprenyl-6-hydroxyphenol => (S)-adenosyl-L-homocysteine + 2-octaprenyl-6-methoxyphenol + H+  (cytosol)

344. R-0803 (0803)
   2-octaprenyl-6-methoxyphenol + 4 H+ + O2 => H2O + 2-octaprenyl-6-methoxy-1,4-benzoquinol  (cytosol)

345. R-0809 (0809)
   (S)-adenosyl-L-methionine + 2-octaprenyl-6-methoxy-1,4-benzoquinol => (S)-adenosyl-L-homocysteine + 2-octaprenyl-3-methyl-6-methoxy-1,4-benzoquinol  (cytosol)

346. R-0928 (0928)
   2-octaprenyl-3-methyl-6-methoxy-1,4-benzoquinol + H+ + O2 => H2O + 3-demethylubiquinol-8  (cytosol)

347. R-0590 (0590)
   (S)-adenosyl-L-methionine + 3-demethylubiquinol-8 => (S)-adenosyl-L-homocysteine + ubiquinol-8  (cytosol)

348. R-0105 (0105)
   H2O + 2 oxidized-cytochrome-c + pyruvate => acetate + CO2 + 2 H+ + 2 reduced-cytochrome-c  (cytosol)

349. R-1007 (1007)
   2 oxidized-ferredoxin + 2 reduced-cytochrome-c + Light => 2 oxidized-cytochrome-c + 2 reduced-ferredoxin  (cytosol)

350. R-1030 (1030)
   2 oxidized-cytochrome-c + D-lactate => 2 H+ + pyruvate + 2 reduced-cytochrome-c  (cytosol)

351. R-0124 (0124)
   2 pyruvate <=> 2-acetolactate + CO2  (cytosol)

352. R-0126 (0126)
   2-acetolactate + H+ + NADPH <=> 2,3-dihydroxy-isovalerate + NADP+  (cytosol)

353. R-0122 (0122)
   2,3-dihydroxy-isovalerate <=> H2O + 3-methyl-2-oxobutanoate  (cytosol)

354. R-0980 (0980)
   2-acetolactate => CO2 + diacetyl + 2 H+  (cytosol)

355. R-0782 (0782)
   diacetyl + H+ + NADH => acetoin + NAD+  (cytosol)

356. R-0781 (0781)
   acetoin + H+ + NADH <=> 2,3-butanediol + NAD+  (cytosol)

357. R-0125 (0125)
   2-oxobutanoate + H+ + pyruvate => 2-aceto-2-hydroxy-butyrate + CO2  (cytosol)

358. R-0127 (0127)
   2-aceto-2-hydroxy-butyrate + H+ + NADPH <=> 2,3-dihydroxy-3-methylvalerate + NADP+  (cytosol)

359. R-0123 (0123)
   2,3-dihydroxy-3-methylvalerate => H2O + 2-keto-3-methyl-valerate  (cytosol)

360. R-0214 (0214)
   L-aspartate-4-semialdehyde + pyruvate <=> 2 H2O + dihydrodipicolinate  (cytosol)

361. R-0216 (0216)
   dihydrodipicolinate + H+ + NADPH => NADP+ + tetrahydrodipicolinate  (cytosol)

362. R-1031 (1031)
   (S)-lactate + NAD+ <=> H+ + NADH + pyruvate  (cytosol)

363. R-0670 (0670)
   2 oxidized-ferredoxin + NADPH <=> H+ + NADP+ + 2 reduced-ferredoxin  (cytosol)

364. R-0835 (0835)
   7 H+ + NO2- + 6 reduced-ferredoxin => 6 oxidized-ferredoxin + 2 H2O + NH3  (cytosol)

365. R-1026 (1026)
   UQ + 2 H+ + 2 reduced-ferredoxin => 2 oxidized-ferredoxin + UQH2  (cytosol)

366. R-1027 (1027)
   chorismate + L-glutamine => L-glutamate + 2-amino-2-deoxy-isochorismate  (cytosol)

367. R-1028 (1028)
   H2O + 2-amino-2-deoxy-isochorismate => trans-2,3-dihydro-3-hydroxyanthranilate  (cytosol)

368. R-0681 (0681)
   trans-2,3-dihydro-3-hydroxyanthranilate => 2,3-dihydro-3-hydroxy-anthranilate  (cytosol)

369. R-0785 (0785)
   2,3-dihydro-3-hydroxy-anthranilate => 2,3-dihydro-3-oxo-anthranilate + 4 H+  (cytosol)

370. R-0786 (0786)
   2 2,3-dihydro-3-oxo-anthranilate <=> CO2 + 3 H+ + O2 + phenazine-1-carboxylate  (cytosol)

371. R-0420 (0420)
   phosphoenolpyruvate + UDP-N-acetyl-D-glucosamine <=> phosphate + UDP-N-acetyl-3-O-(1-carboxyvinyl)-D-glucosamine  (cytosol)

372. R-0418 (0418)
   H+ + NADPH + UDP-N-acetyl-3-O-(1-carboxyvinyl)-D-glucosamine => NADP+ + UDP-N-acetylmuramate  (cytosol)

373. R-0706 (0706)
   ATP + L-alanine + UDP-N-acetylmuramate <=> phosphate + ADP + UDP-N-acetylmuramoyl-L-alanine  (cytosol)

374. R-0840 (0840)
   ATP + D-glutamate + UDP-N-acetylmuramoyl-L-alanine => phosphate + ADP + UDP-N-acetylmuramoyl-L-alanyl-D-glutamate  (cytosol)

375. R-0844 (0844)
   ATP + meso-diaminoheptanedioate + UDP-N-acetylmuramoyl-L-alanyl-D-glutamate => phosphate + ADP + UDP-N-acetylmuramoyl-L-alanyl-D-glutamyl-meso-2,6-diaminopimelate  (cytosol)

376. R-0841 (0841)
   ATP + D-alanyl-D-alanine + UDP-N-acetylmuramoyl-L-alanyl-D-glutamyl-meso-2,6-diaminopimelate => phosphate + ADP + UDP-N-acetylmuramoyl-L-alanyl-D-glutamyl-meso-2,6-diaminopimelyl-D-alanyl-D-alanine  (cytosol)

377. R-0842 (0842)
   di-trans,poly-cis-undecaprenyl-phosphate + UDP-N-acetylmuramoyl-L-alanyl-D-glutamyl-meso-2,6-diaminopimelyl-D-alanyl-D-alanine <=> N-acetylmuramoyl-L-alanyl-D-glutamyl-meso-2,6-diaminopimelyl-D-alanyl-D-alanine-diphosphoundecaprenol + UMP  (cytosol)

378. R-0705 (0705)
   N-acetylmuramoyl-L-alanyl-D-glutamyl-meso-2,6-diaminopimelyl-D-alanyl-D-alanine-diphosphoundecaprenol + UDP-N-acetyl-D-glucosamine <=> N-acetylmuramoyl-L-alanyl-D-glutamyl-meso-2,6-diaminopimelyl-D-alanyl-D-alanine-diphosphoundecaprenyl-N-acetylglucosamine + H+ + UDP  (cytosol)

379. R-0843 (0843)
   di-trans,poly-cis-undecaprenyl-phosphate + UDP-N-acetylmuramoyl-L-alanyl-D-glutamyl-L-lysyl-D-alanyl-D-alanine <=> N-acetylmuramoyl-L-alanyl-D-glutamyl-L-lysyl-D-alanyl-D-alanine-diphosphoundecaprenol + UMP  (cytosol)

380. R-0566 (0566)
   H2O + D-arabinose-5-phosphate + phosphoenolpyruvate => phosphate + 3-deoxy-D-manno-octulosonate-8-P  (cytosol)

381. R-0567 (0567)
   H2O + 3-deoxy-D-manno-octulosonate-8-P => phosphate + 3-deoxy-D-manno-octulosonate  (cytosol)

382. R-0565 (0565)
   3-deoxy-D-manno-octulosonate + CTP <=> CMP-3-deoxy-D-manno-octulosonate + diphosphate  (cytosol)

383. R-0715 (0715)
   (KDO)-lipid-IVA + CMP-3-deoxy-D-manno-octulosonate <=> CMP + KDO2-lipid-IVA  (cytosol)

384. R-0778 (0778)
   dodecanoyl-[acyl-carrier-protein] + KDO2-lipid-IVA <=> [acyl-carrier-protein] + KDO2-(lauroyl)-lipid-IVA  (cytosol)

385. R-0632 (0632)
   [acyl-carrier-protein] + H2O => 4'-phosphopantetheine + apo-[acyl-carrier-protein]  (cytosol)

386. R-0667 (0667)
   CoA + apo-[acyl-carrier-protein] <=> [acyl-carrier-protein] + adenosine-3',5'-bisphosphate  (cytosol)

387. R-0637 (0637)
   (3R)-3-hydroxytetradecanoyl-[acyl-carrier-protein] + UDP-3-O-(3-hydroxymyristoyl)glucosamine <=> [acyl-carrier-protein] + UDP-2,3-bis(3-hydroxymyristoyl)glucosamine  (cytosol)

388. R-0846 (0846)
   2,3-bis(3-hydroxymyristoyl)-b-D-glucosaminyl-1-phosphate + UDP-2,3-bis(3-hydroxymyristoyl)glucosamine => lipid-A-disaccharide + UDP  (cytosol)

389. R-0714 (0714)
   ATP + lipid-A-disaccharide <=> ADP + lipid-IVA  (cytosol)

390. R-0716 (0716)
   CMP-3-deoxy-D-manno-octulosonate + lipid-IVA <=> (KDO)-lipid-IVA + CMP  (cytosol)

391. R-0941 (0941)
   H2O + UDP-2,3-bis(3-hydroxymyristoyl)glucosamine => 2,3-bis(3-hydroxymyristoyl)-b-D-glucosaminyl-1-phosphate + UMP  (cytosol)

392. R-0845 (0845)
   (3R)-3-hydroxytetradecanoyl-[acyl-carrier-protein] + UDP-N-acetyl-D-glucosamine <=> [acyl-carrier-protein] + UDP-3-O-(3-hydroxymyristoyl)-N-acetylglucosamine  (cytosol)

393. R-0708 (0708)
   H2O + UDP-3-O-(3-hydroxymyristoyl)-N-acetylglucosamine => acetate + UDP-3-O-(3-hydroxymyristoyl)glucosamine  (cytosol)

394. R-0664 (0664)
   phosphoadenosine-5'-phosphosulfate + reduced-thioredoxin <=> adenosine-3',5'-bisphosphate + HSO3- + oxidized-thioredoxin + H+  (cytosol)

395. R-0760 (0760)
   H2O + HSO3- + O2 => H2O2 + SO42- + H+  (cytosol)

396. R-0663 (0663)
   SO42- + ATP + 2 H+ <=> adenosine-5'-phosphosulfate + diphosphate  (cytosol)

397. R-0983 (0983)
   adenosine-5'-phosphosulfate + ATP <=> phosphoadenosine-5'-phosphosulfate + ADP  (cytosol)

398. R-0985 (0985)
   adenosine-3',5'-bisphosphate + H2O => phosphate + AMP  (cytosol)

399. R-0475 (0475)
   oxidized-thioredoxin + H+ + NADPH <=> NADP+ + reduced-thioredoxin  (cytosol)

400. R-0470 (0470)
   reduced-thioredoxin + UDP => H2O + oxidized-thioredoxin + dUDP  (cytosol)

401. R-0462 (0462)
   ATP + dUDP => ADP + dUTP  (cytosol)

402. R-0486 (0486)
   H2O + dUTP => diphosphate + dUMP  (cytosol)

403. R-0471 (0471)
   CDP + reduced-thioredoxin => H2O + oxidized-thioredoxin + dCDP  (cytosol)

404. R-0463 (0463)
   ATP + dCDP => ADP + dCTP  (cytosol)

405. R-0483 (0483)
   H2O + dCTP => dUTP + NH3  (cytosol)

406. R-0976 (0976)
   H2O + dCTP => dCMP + diphosphate  (cytosol)

407. R-0472 (0472)
   ADP + reduced-thioredoxin => H2O + oxidized-thioredoxin + dADP  (cytosol)

408. R-0465 (0465)
   ATP + dADP => ADP + dATP  (cytosol)

409. R-0973 (0973)
   H2O + dATP => dAMP + diphosphate  (cytosol)

410. R-0539 (0539)
   ATP + dAMP <=> ADP + dADP  (cytosol)

411. R-0474 (0474)
   GDP + reduced-thioredoxin => H2O + oxidized-thioredoxin + dGDP  (cytosol)

412. R-0459 (0459)
   ATP + dGMP <=> ADP + dGDP  (cytosol)

413. R-0466 (0466)
   ATP + dGDP => ADP + dGTP  (cytosol)

414. R-0975 (0975)
   H2O + dGTP => dGMP + diphosphate  (cytosol)

415. R-0057 (0057)
   ATP + oxaloacetate => ADP + CO2 + phosphoenolpyruvate  (cytosol)

416. R-1000 (1000)
   glycine + O2 => iminoglycine + H2O2  (cytosol)

417. R-0184 (0184)
   Indole + L-serine => H2O + L-tryptophan  (cytosol)

418. R-0227 (0227)
   5-phosphoribosyl-1-pyrophosphate + ATP <=> diphosphate + phosphoribosyl-ATP  (cytosol)

419. R-0224 (0224)
   H2O + phosphoribosyl-ATP => diphosphate + phosphoribosyl-AMP  (cytosol)

420. R-0225 (0225)
   H2O + phosphoribosyl-AMP => phosphoribosylformimino-AICAR-phosphate  (cytosol)

421. R-0226 (0226)
   phosphoribosylformimino-AICAR-phosphate => phosphoribulosylformimino-AICAR-phosphate  (cytosol)

422. R-0428 (0428)
   5-phosphoribosyl-1-pyrophosphate + quinolinate => CO2 + diphosphate + nicotinate-mononucleotide  (cytosol)

423. R-0589 (0589)
   dimethylbenzimidazole + nicotinate-mononucleotide => a-ribazole-5'-P + nicotinate  (cytosol)

424. R-0944 (0944)
   H2O + a-ribazole-5'-P => phosphate + a-ribazole  (cytosol)

425. R-0804 (0804)
   H2O + nicotinamide <=> NH3 + nicotinate  (cytosol)

426. R-0838 (0838)
   diphosphate + nicotinate-mononucleotide <=> 5-phosphoribosyl-1-pyrophosphate + nicotinate  (cytosol)

427. R-0441 (0441)
   5-phosphoribosyl-1-pyrophosphate + guanine => diphosphate + GMP  (cytosol)

428. R-0631 (0631)
   5-phosphoribosyl-1-pyrophosphate + p-aminobenzoate <=> 4-(b-D-ribofuranosyl)aminobenzene-5'-phosphate + CO2 + diphosphate  (cytosol)

429. R-0702 (0702)
   ATP + nicotinate-mononucleotide => diphosphate + nicotinate-adenine-dinucleotide  (cytosol)

430. R-0400 (0400)
   H2O + ATP + L-glutamine + nicotinate-adenine-dinucleotide => AMP + diphosphate + L-glutamate + NAD+  (cytosol)

431. R-0787 (0787)
   ATP + NH3 + nicotinate-adenine-dinucleotide => AMP + diphosphate + NAD+  (cytosol)

432. R-0710 (0710)
   phosphate + deoxyuridine <=> deoxyribose-1-phosphate + uracil  (cytosol)

433. R-0112 (0112)
   deoxyribose-1-phosphate <=> 2-deoxy-D-ribose-5-phosphate  (cytosol)

434. R-0709 (0709)
   phosphate + thymidine <=> deoxyribose-1-phosphate + thymine  (cytosol)

435. R-0395 (0395)
   ATP + NH3 + XMP => AMP + diphosphate + GMP  (cytosol)

436. R-0495 (0495)
   H2O + XMP <=> phosphate + xanthosine  (cytosol)

437. R-0711 (0711)
   phosphate + xanthosine <=> alpha-D-ribose-1-phosphate + xanthine  (cytosol)

438. R-0076 (0076)
   alpha-D-ribose-1-phosphate <=> D-ribose-5-phosphate  (cytosol)

439. R-0075 (0075)
   ATP + D-ribose-5-phosphate => 5-phosphoribosyl-1-pyrophosphate + AMP  (cytosol)

440. R-0625 (0625)
   H2O + guanine <=> NH3 + xanthine  (cytosol)

441. R-0699 (0699)
   H2O + NAD+ + xanthine <=> H+ + NADH + Urate C5H4N4O3  (cytosol)

442. R-0494 (0494)
   H2O + IMP <=> phosphate + inosine  (cytosol)

443. R-0794 (0794)
   H2O + hypoxanthine => 2 H+ + xanthine  (cytosol)

444. R-0617 (0617)
   ATP + dephospho-CoA => CoA + ADP  (cytosol)

445. R-0244 (0244)
   H-Gcv-protein-(dihydrolipoyl)lysine + NAD+ => H+ + H-Gcv-protein-(lipoyl)lysine + NADH  (cytosol)

446. R-0684 (0684)
   oxidized-electron-acceptor + hydroxyneurosporene <=> demethylspheroidene + reduced-electron-acceptor  (cytosol)

447. R-0687 (0687)
   (S)-adenosyl-L-methionine + demethylspheroidene => (S)-adenosyl-L-homocysteine + spheroidene  (cytosol)

448. R-0521 (0521)
   O2 + reduced-electron-acceptor + zeta-carotene => oxidized-electron-acceptor + 2 H2O + neurosporene  (cytosol)

449. R-0522 (0522)
   neurosporene + O2 + reduced-electron-acceptor => oxidized-electron-acceptor + 2 H2O + trans-lycopene  (cytosol)

450. R-0685 (0685)
   oxidized-electron-acceptor + rhodopin <=> 3,4-dehydrorhodopin + reduced-electron-acceptor  (cytosol)

451. R-0691 (0691)
   (S)-adenosyl-L-methionine + 3,4-dehydrorhodopin => (S)-adenosyl-L-homocysteine + anhydrorhodovibrin  (cytosol)

452. R-0874 (0874)
   H2O + anhydrorhodovibrin => rhodovibrin  (cytosol)

453. R-0686 (0686)
   oxidized-electron-acceptor + rhodovibrin <=> hydroxyspirilloxanthin + reduced-electron-acceptor  (cytosol)

454. R-0692 (0692)
   (S)-adenosyl-L-methionine + hydroxyspirilloxanthin => (S)-adenosyl-L-homocysteine + spirilloxanthin  (cytosol)

455. R-0698 (0698)
   H2O + L-sorbosone-2,6-lactone + reduced-electron-acceptor => oxidized-electron-acceptor + 2-keto-L-gulonate  (cytosol)

456. R-0814 (0814)
   oxidized-electron-acceptor + H+ + NADH => NAD+ + reduced-electron-acceptor  (cytosol)

457. R-0873 (0873)
   H2O + trans-lycopene => rhodopin  (cytosol)

458. R-0689 (0689)
   (S)-adenosyl-L-methionine + rhodopin => (S)-adenosyl-L-homocysteine + 3,4-dihydroanhydrorhodovibrin  (cytosol)

459. R-0875 (0875)
   H2O + 3,4-dihydroanhydrorhodovibrin => 3',4'-dihydrorhodovibrin  (cytosol)

460. R-0690 (0690)
   (S)-adenosyl-L-methionine + 3',4'-dihydrorhodovibrin => (S)-adenosyl-L-homocysteine + 3,4,3',4'-tetrahydrospirilloxanthin  (cytosol)

461. R-0872 (0872)
   H2O + neurosporene => hydroxyneurosporene  (cytosol)

462. R-0688 (0688)
   (S)-adenosyl-L-methionine + hydroxyneurosporene => (S)-adenosyl-L-homocysteine + methoxyneurosporene  (cytosol)

463. R-0725 (0725)
   all-trans-geranyl-geranyl-diphosphate + isopentenyl-diphosphate => diphosphate + geranylfarnesyl-diphosphate  (cytosol)

464. R-0726 (0726)
   geranylfarnesyl-diphosphate + isopentenyl-diphosphate => all-trans-hexaprenyl-diphosphate + diphosphate  (cytosol)

465. R-0727 (0727)
   all-trans-hexaprenyl-diphosphate + isopentenyl-diphosphate => all-trans-heptaprenyl-diphosphate + diphosphate  (cytosol)

466. R-0728 (0728)
   all-trans-heptaprenyl-diphosphate + isopentenyl-diphosphate => all-trans-octaprenyl-diphosphate + diphosphate  (cytosol)

467. R-0638 (0638)
   all-trans-farnesyl-diphosphate + isopentenyl-diphosphate => 2-cis,6-trans,10-trans-geranylgeranyl-diphosphate + diphosphate  (cytosol)

468. R-0639 (0639)
   2-cis,6-trans,10-trans-geranylgeranyl-diphosphate + isopentenyl-diphosphate => diphosphate + di-trans,poly-cis-pentaprenyl-diphosphate  (cytosol)

469. R-0640 (0640)
   di-trans,poly-cis-pentaprenyl-diphosphate + isopentenyl-diphosphate => diphosphate + di-trans,poly-cis-hexaprenyl-diphosphate  (cytosol)

470. R-0641 (0641)
   di-trans,poly-cis-hexaprenyl-diphosphate + isopentenyl-diphosphate => diphosphate + di-trans,poly-cis-heptaprenyl-diphosphate  (cytosol)

471. R-0642 (0642)
   di-trans,poly-cis-heptaprenyl-diphosphate + isopentenyl-diphosphate => diphosphate + di-trans,poly-cis-octaprenyl-diphosphate  (cytosol)

472. R-0643 (0643)
   di-trans,poly-cis-octaprenyl-diphosphate + isopentenyl-diphosphate => diphosphate + di-trans,poly-cis-nonaprenyldiphosphate  (cytosol)

473. R-0644 (0644)
   di-trans,poly-cis-nonaprenyldiphosphate + isopentenyl-diphosphate => diphosphate + di-trans,poly-cis-decaprenyldiphosphate  (cytosol)

474. R-0645 (0645)
   di-trans,poly-cis-decaprenyldiphosphate + isopentenyl-diphosphate => diphosphate + di-trans,poly-cis-undecaprenyl-diphosphate  (cytosol)

475. R-0672 (0672)
   H2O + di-trans,poly-cis-undecaprenyl-diphosphate => phosphate + di-trans,poly-cis-undecaprenyl-phosphate  (cytosol)

476. R-0513 (0513)
   1-hydroxy-2-methyl-2-(E)-butenyl-4-diphosphate + H+ + NADPH => H2O + isopentenyl-diphosphate + NADP+  (cytosol)

477. R-0666 (0666)
   1-amino-propan-2-one-3-phosphate + 1-deoxy-D-xylulose-5-phosphate => 2 H2O + phosphate + pyridoxine-5'-phosphate  (cytosol)

478. R-0563 (0563)
   O2 + pyridoxine-5'-phosphate <=> H2O2 + pyridoxal-5'-phosphate  (cytosol)

479. R-0562 (0562)
   H2O + O2 + pyridoxamine-5'-phosphate <=> H2O2 + NH3 + pyridoxal-5'-phosphate  (cytosol)

480. R-0111 (0111)
   S-lactoylglutathione <=> glutathione + methylglyoxal  (cytosol)

481. R-0867 (0867)
   H+ + methylglyoxal + NADPH <=> acetol + NADP+  (cytosol)

482. R-0390 (0390)
   H2O + L-glutamine => L-glutamate + NH3  (cytosol)

483. R-0391 (0391)
   D-fructose-6-phosphate + L-glutamine => D-glucosamine-6-phosphate + L-glutamate  (cytosol)

484. R-0424 (0424)
   D-glucosamine-1-phosphate <=> D-glucosamine-6-phosphate  (cytosol)

485. R-0435 (0435)
   H2O + ATP + L-aspartate + L-glutamine => AMP + diphosphate + L-asparagine + L-glutamate  (cytosol)

486. R-0429 (0429)
   H2O + L-asparagine => L-aspartate + NH3  (cytosol)

487. R-0261 (0261)
   ATP + L-aspartate <=> ADP + L-aspartyl-4-phosphate  (cytosol)

488. R-0241 (0241)
   H+ + L-aspartyl-4-phosphate + NADPH <=> phosphate + L-aspartate-4-semialdehyde + NADP+  (cytosol)

489. R-0257 (0257)
   H+ + L-aspartate-4-semialdehyde + NADPH => L-homoserine + NADP+  (cytosol)

490. R-0260 (0260)
   ATP + L-homoserine <=> ADP + O-phospho-L-homoserine  (cytosol)

491. R-0249 (0249)
   H2O + O-phospho-L-homoserine => phosphate + L-threonine  (cytosol)

492. R-0252 (0252)
   L-threonine => acetaldehyde + glycine  (cytosol)

493. R-0255 (0255)
   L-threonine => 2-oxobutanoate + H+ + NH3  (cytosol)

494. R-0946 (0946)
   ATP + L-threonine => ADP + L-threonine-O-3-phosphate  (cytosol)

495. R-0853 (0853)
   L-threonine-O-3-phosphate => (R)-1-amino-2-propanol-O-2-phosphate + CO2  (cytosol)

496. R-0425 (0425)
   L-aspartate => fumarate + H+ + NH3  (cytosol)

497. R-0426 (0426)
   L-aspartate + O2 => H2O2 + a-iminosuccinate + H+  (cytosol)

498. R-0427 (0427)
   a-iminosuccinate + glycerone-phosphate => 2 H2O + phosphate + quinolinate  (cytosol)

499. R-0996 (0996)
   L-aspartate => b-alanine + CO2  (cytosol)

500. R-0469 (0469)
   H2O + ATP + L-glutamine + UTP => phosphate + ADP + CTP + L-glutamate  (cytosol)

501. R-0160 (0160)
   CTP + D-glucose-1-phosphate <=> CDP-glucose + diphosphate  (cytosol)

502. R-0161 (0161)
   CDP-glucose <=> H2O + CDP-4-dehydro-6-deoxy-D-glucose  (cytosol)

503. R-0162 (0162)
   CDP-4-dehydro-6-deoxy-D-glucose + H+ + NADPH => H2O + CDP-4-dehydro-3,6-dideoxy-D-glucose + NADP+  (cytosol)

504. R-0272 (0272)
   1,2-dihexadecanoyl-sn-glycerol-3-phosphate + CTP => CDP-1,2-dihexadecanoyl-glycerol + diphosphate  (cytosol)

505. R-0284 (0284)
   CDP-1,2-dihexadecanoyl-glycerol + L-serine <=> CMP + phosphatidyl-L-serine(dihexadecanoyl)  (cytosol)

506. R-0280 (0280)
   phosphatidyl-L-serine(dihexadecanoyl) => CO2 + phosphatidylethanolamine(dihexadecanoyl)  (cytosol)

507. R-0289 (0289)
   CDP-1,2-dihexadecanoyl-glycerol + sn-glycerol-3-phosphate <=> CMP + phosphatidylglycerolphosphate(dihexadecanoyl)  (cytosol)

508. R-0933 (0933)
   H2O + phosphatidylglycerolphosphate(dihexadecanoyl) <=> phosphate + phosphatidylglycerol(dihexadecanoyl)  (cytosol)

509. R-0829 (0829)
   phosphatidylglycerol(dihexadecanoyl) <=> cardiolipin(dihexadecanoyl) + glycerol  (cytosol)

510. R-0332 (0332)
   ATP + glycerol => ADP + sn-glycerol-3-phosphate  (cytosol)

511. R-0268 (0268)
   glycerone-phosphate + H+ + NADPH <=> NADP+ + sn-glycerol-3-phosphate  (cytosol)

512. R-0290 (0290)
   CDP-1,2-dihexadec-9-enoyl-glycerol + sn-glycerol-3-phosphate <=> CMP + phosphatidylglycerolphosphate(dihexadec-9-enoyl)  (cytosol)

513. R-0934 (0934)
   H2O + phosphatidylglycerolphosphate(dihexadec-9-enoyl) <=> phosphate + phosphatidylglycerol(dihexadec-9-enoyl)  (cytosol)

514. R-0830 (0830)
   phosphatidylglycerol(dihexadec-9-enoyl) <=> cardiolipin(dihexadec-9-enoyl) + glycerol  (cytosol)

515. R-0831 (0831)
   phosphatidylglycerol(dioctadecanoyl) <=> cardiolipin(dioctadecanoyl) + glycerol  (cytosol)

516. R-0832 (0832)
   phosphatidylglycerol(dioctadec-9-enoyl) <=> cardiolipin(dioctadec-9-enoyl) + glycerol  (cytosol)

517. R-0291 (0291)
   CDP-1,2-dioctadecanoyl-glycerol + sn-glycerol-3-phosphate <=> CMP + phosphatidylglycerolphosphate(dioctadecanoyl)  (cytosol)

518. R-0935 (0935)
   H2O + phosphatidylglycerolphosphate(dioctadecanoyl) <=> phosphate + phosphatidylglycerol(dioctadecanoyl)  (cytosol)

519. R-0292 (0292)
   CDP-1,2-dioctadec-9-enoyl-glycerol + sn-glycerol-3-phosphate <=> CMP + phosphatidylglycerolphosphate(dioctadec-9-enoyl)  (cytosol)

520. R-0936 (0936)
   H2O + phosphatidylglycerolphosphate(dioctadec-9-enoyl) <=> phosphate + phosphatidylglycerol(dioctadec-9-enoyl)  (cytosol)

521. R-0534 (0534)
   hexadecanoyl-phosphate + sn-glycerol-3-phosphate => phosphate + 1-hexadecanoyl-sn-glycerol-3-phosphate  (cytosol)

522. R-0334 (0334)
   1-hexadecanoyl-sn-glycerol-3-phosphate + hexadecanoyl-[acyl-carrier-protein] => [acyl-carrier-protein] + 1,2-dihexadecanoyl-sn-glycerol-3-phosphate  (cytosol)

523. R-0535 (0535)
   hexadec-9-enoyl-phosphate + sn-glycerol-3-phosphate => phosphate + 1-hexadec-9-enoyl-sn-glycerol-3-phosphate  (cytosol)

524. R-0536 (0536)
   octadecanoyl-phosphate + sn-glycerol-3-phosphate => phosphate + 1-octadecanoyl-sn-glycerol-3-phosphate  (cytosol)

525. R-0336 (0336)
   1-octadecanoyl-sn-glycerol-3-phosphate + octadecanoyl-[acyl-carrier-protein] => [acyl-carrier-protein] + 1,2-dioctadecanoyl-sn-glycerol-3-phosphate  (cytosol)

526. R-0274 (0274)
   1,2-dioctadecanoyl-sn-glycerol-3-phosphate + CTP => CDP-1,2-dioctadecanoyl-glycerol + diphosphate  (cytosol)

527. R-0286 (0286)
   CDP-1,2-dioctadecanoyl-glycerol + L-serine <=> CMP + phosphatidyl-L-serine(dioctadecanoyl)  (cytosol)

528. R-0282 (0282)
   phosphatidyl-L-serine(dioctadecanoyl) => CO2 + phosphatidylethanolamine(dioctadecanoyl)  (cytosol)

529. R-0537 (0537)
   octadec-9-enoyl-phosphate + sn-glycerol-3-phosphate => phosphate + 1-octadec-9-enoyl-sn-glycerol-3-phosphate  (cytosol)

530. R-0337 (0337)
   1-octadec-9-enoyl-sn-glycerol-3-phosphate + octadec-9-enoyl-[acyl-carrier-protein] => [acyl-carrier-protein] + 1,2-dioctadec-9-enoyl-sn-glycerol-3-phosphate  (cytosol)

531. R-0275 (0275)
   1,2-dioctadec-9-enoyl-sn-glycerol-3-phosphate + CTP => CDP-1,2-dioctadec-9-enoyl-glycerol + diphosphate  (cytosol)

532. R-0287 (0287)
   CDP-1,2-dioctadec-9-enoyl-glycerol + L-serine <=> CMP + phosphatidyl-L-serine(dioctadec-9-enoyl)  (cytosol)

533. R-0283 (0283)
   phosphatidyl-L-serine(dioctadec-9-enoyl) => CO2 + phosphatidylethanolamine(dioctadec-9-enoyl)  (cytosol)

534. R-0490 (0490)
   H2O + CTP => CMP + diphosphate  (cytosol)

535. R-0540 (0540)
   H2O + L-glutamyl-tRNA(Gln) + ATP + L-glutamine => L-glutaminyl-tRNA(Gln) + phosphate + ADP + L-glutamate  (cytosol)

536. R-0543 (0543)
   H2O + ATP + L-aspartyl-tRNA(Asn) + L-glutamine => phosphate + ADP + L-asparaginyl-tRNA(Asn) + L-glutamate  (cytosol)

537. R-0600 (0600)
   2 H2O + 2 ATP + cobyrinate + 2 L-glutamine => 2 phosphate + 2 ADP + cob(II)yrinate-a,c-diamide + 2 L-glutamate  (cytosol)

538. R-0430 (0430)
   L-alanine <=> D-alanine  (cytosol)

539. R-0577 (0577)
   H2O + D-alanine + O2 => H2O2 + NH3 + pyruvate  (cytosol)

540. R-0707 (0707)
   ATP + 2 D-alanine <=> phosphate + ADP + D-alanyl-D-alanine  (cytosol)

541. R-0265 (0265)
   H2O + 3-phospho-L-serine => phosphate + L-serine  (cytosol)

542. R-0256 (0256)
   L-serine => NH3 + pyruvate  (cytosol)

543. R-0211 (0211)
   H2O + N-succinyl-L,L-2,6-diaminopimelate <=> LL-2,6-diaminoheptanedioate + succinate  (cytosol)

544. R-0213 (0213)
   LL-2,6-diaminoheptanedioate <=> meso-diaminoheptanedioate  (cytosol)

545. R-0212 (0212)
   meso-diaminoheptanedioate => CO2 + L-lysine  (cytosol)

546. R-0423 (0423)
   acetyl-CoA + D-glucosamine-1-phosphate => CoA + N-acetyl-glucosamine-1-phosphate  (cytosol)

547. R-0422 (0422)
   N-acetyl-glucosamine-1-phosphate + UTP => diphosphate + UDP-N-acetyl-D-glucosamine  (cytosol)

548. R-0704 (0704)
   N-acetylmuramoyl-pentapeptide-diphosphoundecaprenol + UDP-N-acetyl-D-glucosamine => N-acetylglucosamine--N-acetylmuramyl-(pentapeptide)-pyrophosphoryl-undecaprenol + UDP  (cytosol)

549. R-0801 (0801)
   H2O + UDP-N-acetyl-D-glucosamine => N-acetyl-D-mannosamine + UDP  (cytosol)

550. EX-0035 (EX_0035)
   H2O + UDP-N-acetyl-D-glucosamine => N-acetyl-D-glucosamine + UDP  (cytosol)

551. R-0421 (0421)
   H2O + GlcNAc-1,6-anhMurNAc <=> 1,6-anhydro-N-acetylmuramate + N-acetyl-D-glucosamine  (cytosol)

552. R-0816 (0816)
   acetyl-CoA + maltose <=> CoA + acetylmaltose  (cytosol)

553. R-0913 (0913)
   CoA + 3-oxohexanoyl-CoA <=> acetyl-CoA + butyryl-CoA  (cytosol)

554. R-0914 (0914)
   CoA + 3-oxooctanoyl-CoA <=> acetyl-CoA + hexanoyl-CoA  (cytosol)

555. R-0915 (0915)
   CoA + 3-oxodecanoyl-CoA <=> acetyl-CoA + octanoyl-CoA  (cytosol)

556. R-0916 (0916)
   CoA + 3-oxododecanoyl-CoA <=> acetyl-CoA + decanoyl-CoA  (cytosol)

557. R-0917 (0917)
   CoA + 3-oxotetradecanoyl-CoA <=> acetyl-CoA + dodecanoyl-CoA  (cytosol)

558. R-0918 (0918)
   CoA + 3-oxohexadecanoyl-CoA <=> acetyl-CoA + tetradecanoyl-CoA  (cytosol)

559. R-0919 (0919)
   CoA + 3-oxooctadecanoyl-CoA <=> acetyl-CoA + hexadecanoyl-CoA  (cytosol)

560. R-0920 (0920)
   CoA + 3-oxo-cis-dodec-5-enoyl-CoA <=> acetyl-CoA + cis-dec-3-enoyl-CoA  (cytosol)

561. R-0921 (0921)
   CoA + 3-oxo-cis-tetradec-7-enoyl-CoA <=> acetyl-CoA + cis-dodec-5-enoyl-CoA  (cytosol)

562. R-0922 (0922)
   CoA + 3-oxo-cis-hexadec-9-enoyl-CoA <=> acetyl-CoA + cis-tetradec-7-enoyl-CoA  (cytosol)

563. R-0923 (0923)
   CoA + 3-oxo-cis-octadec-11-enoyl-CoA <=> acetyl-CoA + hexadec-9-enoyl-CoA  (cytosol)

564. R-0754 (0754)
   FAD + hexadec-9-enoyl-CoA <=> FADH2 + trans-3-cis-9-hexadecenoyl-CoA  (cytosol)

565. R-0827 (0827)
   H2O + trans-3-cis-9-hexadecenoyl-CoA <=> (3S)-3-hydroxy-cis-hexadec-9-enoyl-CoA  (cytosol)